Organism: Homo sapiens
EC: 2.4.2.30, 2.4.2.-
Location: Nucleus; Cytoplasm; Golgi apparatus membrane; Peripheral membrane protein; Chromosome; Chromosome; centromere; telomere (Potential); nuclear pore complex
General function: Involved in NAD+ ADP-ribosyltransferase activity
Specific function: Poly-ADP-ribosyltransferase involved in various processes such as Wnt signaling pathway, telomere length and vesicle trafficking. Acts as an activator of the Wnt signaling pathway by mediating poly-ADP-ribosylation (PARsylation) of AXIN1 and AXIN2, 2 key components of the beta-catenin destruction complex: poly-ADP-ribosylated target proteins are recognized by RNF146, which mediates their ubiquitination and subsequent degradation. Also mediates PARsylation of BLZF1 and CASC3, followed by recruitment of RNF146 and subsequent ubiquitination. Mediates PARsylation of TERF1, thereby contributing to the regulation of telomere length. Involved in centrosome maturation during prometaphase by mediating PARsylation of HEPACAM2/MIKI. May also regulate vesicle trafficking and modulate the subcellular distribution of SLC2A4/GLUT4-vesicles. May be involved in spindle pole assembly through PARsylation of NUMA1.
Domains: Ank (PF00023), SAM_2 (PF07647), PARP (PF00644)

Reactions:
NAD+(ADP-D-ribosyl)(n)-acceptor = Niacinamide + (ADP-D-ribosyl)(n + 1)-acceptor (experimental data)

Associated metabolites:
NAD; Niacinamide; NADH

Gene Ontology:
Biological process: cell division; positive regulation of transcription from RNA polymerase II promoter; mitosis; mRNA transport; protein transport; negative regulation of DNA binding; spindle assembly; protein poly-ADP-ribosylation; Wnt receptor signaling pathway; peptidyl-threonine phosphorylation; mitotic spindle organization; peptidyl-serine phosphorylation; positive regulation of canonical Wnt receptor signaling pathway; positive regulation of telomere maintenance via telomerase; protein auto-ADP-ribosylation; protein localization to chromosome, telomeric region; protein polyubiquitination
Cellular component: Golgi membrane; Golgi apparatus; nuclear membrane; spindle pole; nuclear pore; chromosome, centromeric region; nuclear chromosome, telomeric region; pericentriolar material
Function: catalytic activity; transferase activity; transferase activity, transferring glycosyl groups; transferase activity, transferring pentosyl groups; nad+ adp-ribosyltransferase activity
Molecular function: metal ion binding; zinc ion binding; NAD+ ADP-ribosyltransferase activity

References:
PMID 18187866, PMID 16421571, PMID 11739745, PMID 9822378, PMID 10523501, PMID 10988299, PMID 12768206

Protein: Tankyrase-1 (gene TNKS, UniProt O95271, HMDBP00912, locus 8p23.1); also called Poly [ADP-ribose] polymerase 5A, TANK1, TNKS-1, TRF1-interacting ankyrin-related ADP-ribose polymerase, Tankyrase I, ADP-ribosyltransferase diphtheria toxin-like 5, ARTD5